The mechanism map shows that down-regulation of miR-135b induced apoptosis and inhibited proliferation and CDDP resistance of GC cells by inactivating the MAPK signaling pathway and increasing the expression of MST1
Poor expression of microRNA-135b results in the inhibition of cisplatin resistance and proliferation and induces the apoptosis of gastric cancer cells through MST1-mediated MAPK signaling pathway. Jie Zhou, et al. FASEB J. 2019 Mar;33(3):3420-3436. PMC6629133, F12
